Organism: Enterobacter sp. (strain 638)

Sub-pathway: CoA from (R)-pantothenate
Step 1 of 5: Pantothenate kinase, gene coaA (Ent638_0189), UniProt A4W599, EC 2.7.1.33
  (R)-pantothenate + ATP = (R)-4'-phosphopantothenate + ADP + H(+) [RHEA:16373]
  Location: Cytoplasm
  Evidence for the pathway: by sequence model
Step 4 of 5: Phosphopantetheine adenylyltransferase, gene coaD (Ent638_0105), UniProt A4W515, EC 2.7.7.3
  (R)-4'-phosphopantetheine + ATP + H(+) = 3'-dephospho-CoA + diphosphate [RHEA:19801]
  Cofactors: Mg(2+)
  Location: Cytoplasm
  Evidence for the pathway: by sequence model

Pathway: coenzyme A biosynthesis (cofactor biosynthesis) in Enterobacter sp. (strain 638).
